photosystem I subunit PsaN
KEGG ortholog K02701
Symbol: psaN

Pathways
* Photosynthesis (map00195)
* Metabolic pathways (map01100)

Functional classification
* KEGG Orthology (KO) > Brite Hierarchies > Protein families: metabolism > Photosynthesis proteins
* Photosynthesis proteins > Photosystem and electron transport system > Photosystem I (P700 chlorophyll a) [OT] > Other subunits in plants

Genes in model organisms
* Arabidopsis thaliana (thale cress): PSAN
* Oryza sativa japonica (Japanese rice): 4351694
